ZMYND19: innate immunity interactions
Curated in InnateDB. Organism: Homo sapiens.

ZMYND19 interacts with KIAA1984 (physical association). anti tag coimmunoprecipitation, epithelial cell, embryonic kidney cell line, PMID 26186194